Schematic representation of the taxol biosynthetic pathway
Transcriptome Assembly and Systematic Identification of Novel Cytochrome P450s in Taxus chinensis. Weifang Liao, et al. Front Plant Sci. 2017;8:1468. PMC5572210, F4

Schematic representation of the taxol biosynthetic pathway. Enzymes were marked according to their specific expression in CA and NA. AACT, acetyl-CoA C-acetyltransferase; HMGS, hydroxymethylglutaryl-CoA synthase; HMGR, hydroxymethylglutaryl-CoA reductase; MK, mevalonate kinase; PMK, phosphomevalonate kinase; MDC, diphosphomevalonate decarboxylase; DXS, 1-deoxy-D-xylulose-5-phosphate synthase; DXR, 1-deoxy-D-xylulose-5-phosphate reductoisomerase; MECT, 2-C-methyl-D-erythritol 4-phosphate cytidylyltransferase; CMK, 4-diphosphocytidyl-2-C-methyl-D-erythritol kinase; MECPS, 2-C-methyl-D-erythritol 2,4-cyclodiphosphate synthase; HDS, (E)-4-hydroxy-3-methylbut-2-enyl-diphosphate synthase; HDR, 4-hydroxy-3-methylbut-2-en-1-yl diphosphate reductase; IDI, isopentenyl-diphosphate Delta-isomerase; GPPS, geranyl diphosphate synthase; FPPS, farnesyl diphosphate synthase; GGPPS, geranylgeranyl diphosphate synthase; TS, taxadiene synthase; T5αH (CYP725A4), taxadiene 5alpha-hydroxylase; T13αH (CYP725A2), taxane 13-alpha-hydroxylase; TDAT, taxadien-5-alpha-ol O-acetyltransferas; T10βH (CYP725A1), taxane 10-beta-hydroxylase; T14βH (CYP725A3), taxoid 14beta-hydroxylase; DBT, 2-alpha-hydroxytaxane 2-O-benzoyltransferase; DBAT, 10-deacetylbaccatinIII 10-O-acetyltransferase; BAPT, Baccatin III amino phenylpropanoyl-13-O-transferase; DBTNBT, 3′-N-debenzoyl-2′-deoxytaxol N-benzoyl transferase.
